Asparagine synthetase [glutamine-hydrolyzing] (gene ASNS, UniProt Q1LZA3, BMDBP00563)

Organism: Bos taurus
Type: enzyme
EC: 3.5.1.2, 6.3.5.4
General function: Amino acid transport and metabolism

Reactions:
Adenosine triphosphate + L-Aspartic acid + L-Glutamine + Water <=> Adenosine monophosphate + Pyrophosphate + L-Asparagine + L-Glutamic acid

Pathways:
Amino-acid biosynthesis; Ammonia Recycling (SMP0087177); Aspartate Metabolism (SMP0087165); L-asparagine biosynthesis; L-asparagine from L-aspartate (L-Gln route): step 1/1

Associated metabolites:
L-Glutamic acid; L-Asparagine; L-Aspartic acid; Pyrophosphate; L-Glutamine